Compound: Fenbendazole S-oxide
KEGG compound C21882
Also called: Oxfendazole

[Properties]
* Formula: C15H13N3O3S
* Exact mass: 315.0678
* Mol weight: 315.35

[Reactions]
* Fenbendazole + [Reduced NADPH---hemoprotein reductase] + Oxygen <=> Fenbendazole S-oxide + [Oxidized NADPH---hemoprotein reductase] + H2O (R12069, EC 1.14.14.73)

[Comment]
* Same as: D05291

[Cross-references]
* CAS: 53716-50-0
